Pathway figure: Scheme for metabolic flux in stimulated platelets and sites of action of small-molecule modulators
Paper: Aerobic glycolysis fuels platelet activation: small-molecule modulators of platelet metabolism as anti-thrombotic agents. Paresh P. Kulkarni, et al. Haematologica. 2019 Apr;104(4):806-818. PMC6442984, F6

Caption: Scheme for metabolic flux in stimulated platelets and sites of action of small-molecule modulators. Stimulated platelets switch to aerobic glycolysis through negative regulation of pyruvate kinase M2 and pyruvate dehydrogenase enzyme activities. The consequent increase in flux through the pentose phosphate pathway generates NADPH that fuels ROS generation by NADPH oxidase. ROS signaling in turn mediates platelet activation, thrombosis and hemostasis. Small-molecule modulators that reverse this metabolic adaptation inhibit platelet activation and impair thrombus formation. DASA: diarylsulfonamide; DCA: dichloroacetate; DHEA: dehydroepiandrosterone sulphate; NOX: NADPH oxidase; PDH: pyruvate dehydrogenase; PDK: pyruvate dehydrogenase kinase PKM2: pyruvate kinase M2; PPP: pentose phosphate pathway; ROS: reactive oxygen species.
